Reaction: deoxycholoyl-CoA (MNXM1104465) + taurine (MNXM282) = Deoxycholoyltaurine (MNXM167623) + CoA (MNXM727276)
Not balanced or not checked.
Compounds:
- deoxycholoyl-CoA (MNXM1104465; chebi:58810), C45H70N7O19P3S, charge -4, SMILES C[C@H](CCC(=O)SCCNC(=O)CCNC(=O)[C@H](O)C(C)(C)COP(=O)([O-])OP(=O)([O-])OC[C@H]1O[C@@H](N2C=NC3=C2N=CN=C3N)[C@H](O)[C@@H]1OP(=O)([O-])[O-])[C@H]1CC[C@H]2[C@@H]3CC[C@@H]4C[C@H](O)CC[C@]4(C)[C@H]3C[C@H](O)[C@]12C
- taurine (MNXM282; chebi:507393), C2H7NO3S, charge 0, SMILES [NH3+]CCS(=O)(=O)[O-]
- Deoxycholoyltaurine (MNXM167623; sabiorkM:26973)
- CoA (MNXM727276; chebi:57287), C21H32N7O16P3S, charge -4, SMILES CC(C)(COP(=O)([O-])OP(=O)([O-])OC[C@H]1O[C@@H](N2C=NC3=C2N=CN=C3N)[C@H](O)[C@@H]1OP(=O)([O-])[O-])[C@@H](O)C(=O)NCCC(=O)NCCS

The same reaction in each source database:
- SABIO-RK: Taurine + Deoxycholoyl-CoA = Coenzyme A + Deoxycholoyltaurine

Names: bile acid-CoA:amino acid N-acyltransferase
EC numbers: 2.3.1.65 (bile acid-CoA:amino acid N-acyltransferase)
Source identifiers: SABIO-RK 11775
MetaNetX MNXR130785
